Mitoferrin-1 (gene SLC25A37, UniProt Q9NYZ2, HMDBP08658, locus 8p21.2); also called Mitochondrial iron transporter 1, Mitochondrial solute carrier protein, Solute carrier family 25 member 37

Organism: Homo sapiens
Location: Mitochondrion inner membrane; Multi-pass membrane protein
General function: Involved in binding
Specific function: Mitochondrial iron transporter that specifically mediates iron uptake in developing erythroid cells, thereby playing an essential role in heme biosynthesis. The iron delivered into the mitochondria, presumably as Fe(2+), is then probably delivered to ferrochelatase to catalyze Fe(2+) incorporation into protoprophyrin IX to make heme
Domains: Mito_carr (PF00153)

Associated metabolites:
Heme; Fe2+

Gene Ontology:
Component: cell part; membrane
Function: binding
Process: transport; transmembrane transport; establishment of localization

References:
PMID 15489334, PMID 10931946, PMID 18187866, PMID 17974005, PMID 11845285